Regulated operon: galE
Organism: Bacillus subtilis 168
Source: DBTBS 4.1

Genes
Genes Synonyms Direction Genome position Function COG ID
galE
- 3989948..3990967 COG1087M

Operon evidence: Northern blotting (1.2 kb transcript); downstream gene is on the opposite strand
Reference: Yoshida K, et al. (2000), BSORF

Promoters

Binding factor Regulation Location Absolute position Binding seq.(cis-element) Experimental evidence
SigA Promoter -41:+8 3990987..3991035 AAATGGATGTGGACCGGTTCTAAACACTATATAATGAAAACAGGTCATT Krispin O, et al. (1998): PE

Terminator

Terminator sequence Absolute position Position from stop codon Free energy [kcal/mol] Downstream of
ATGGAGGCCTTCTCAATTGAGAAGGCCTTTTTTAAAGAACAA
     >>>>>>>>>    <<<<<<<<<
3989919..3989940
8..29
-18.5
galE
